Network: ACH-CHRN-PI3K signaling pathway
KEGG network element N01338, Homo sapiens
Type: Reference

Definition
ACh -> CHRNA7 -> Ca2+ -> PI3K -> PIP3 -> AKT

Steps
(1) ACh (Acetylcholine) activates CHRNA7.
(2) CHRNA7 leads to Ca2+ (Calcium cation).
(3) Ca2+ activates PI3K (PIK3CA, PIK3CB, PIK3CD).
(4) PI3K leads to PIP3 (Phosphatidylinositol-3, 4, 5-trisphosphate).
(5) PIP3 activates AKT (AKT1, AKT2, AKT3).

Metabolites
Acetylcholine (C01996)
Calcium cation (C00076)
Phosphatidylinositol-3,4,5-trisphosphate (C05981)

Genes
CHRNA7; cholinergic receptor nicotinic alpha 7 subunit (GeneID 1139)
PIK3CA; phosphatidylinositol-4,5-bisphosphate 3-kinase catalytic subunit alpha (GeneID 5290)
PIK3CB; phosphatidylinositol-4,5-bisphosphate 3-kinase catalytic subunit beta (GeneID 5291)
PIK3CD; phosphatidylinositol-4,5-bisphosphate 3-kinase catalytic subunit delta (GeneID 5293)
AKT1; AKT serine/threonine kinase 1 (GeneID 207)
AKT2; AKT serine/threonine kinase 2 (GeneID 208)
AKT3; AKT serine/threonine kinase 3 (GeneID 10000)

Network maps
PI3K signaling (cancer) (nt06214)

References
Akaike A and Izumi Y. Overview In "Nicotinic Acetylcholine Receptor Signaling in Neuroprotection", pp. 1-15, Singapore, Springer (2018) doi:10.1007/978-981-10-8488-1
Wu CH et al. Nicotinic acetylcholine receptor-based blockade: applications of molecular targets for cancer therapy. Clin Cancer Res 17:3533-41 (2011) doi:10.1158/1078-0432.CCR-10-2434
